Text mining of the figure suggests these Homo sapiens genes: PGRMC1, EGFR, BDNF
Text mining of the figure suggests these Mus musculus genes: Pgrmc1, Egfr, Bdnf

Caption: Illustrative model of the mechanism underlying the neuroprotective effects of PROG and ALLO against ketamine-induced cognitive deficits. Under certain conditions, the PI3K/Akt pathway can be activated to exert its neuroprotective function by phosphorylating a battery of protein substrates, including Nuclear factor erythroid-2-related factor 2 (Nrf2), caspase-3/9, cAMP response element-binding protein (CREB) and brain-derived neurotrophic factor (BDNF). Furthermore, the PI3K/Akt pathway is a putative downstream signaling pathway regulated by EGFR and GLP-1R to elicit multiple biological responses, especially cognitive function. Intriguingly, PGRMC1 co-precipitates and co-localizes with EGFR in cytoplasmic vesicles in cells and also serves as a novel component of the liganded GLP-1R complex. In the present study, the therapeutic effect of PROG or ALLO at least in part rely on the activation of PGRMC1/EGFR/GLP-1R/PI3K/Akt pathway in the brain. Moreover, the PRGMC1-specific inhibitor AG205 significantly antagonized the therapeutic effects of PROG in the MWM task and downregulated the PGRMC1/EGFR/GLP-1R pathway, which supports a role for PGRMC1 in the functional regulation of EGFR and GLP-1R, as well as their relation to neuroprotective effects.
Paper: A Potential Mechanism Underlying the Therapeutic Effects of Progesterone and Allopregnanolone on Ketamine-Induced Cognitive Deficits. Ting Cao, et al. Front Pharmacol. 2021;12:612083. PMC7985688, F6
Pathway figure: Illustrative model of the mechanism underlying the neuroprotective effects of PROG and ALLO against ketamine-induced cognitive deficits
